Reaction: GDP (MNXM1103285) + H(+) (MNXM1) + beta-D-Man-(1->4)-beta-D-GlcNAc-(1->4)-alpha-D-GlcNAc-diphosphodolichol (MNXM735679) = GDP-alpha-D-mannose (MNXM1104188) + N-acetyl-beta-D-glucosaminyl-(1->4)-N-acetyl-alpha-D-glucosaminyl-diphosphodolichol (MNXM12474)
Mass and charge balanced.

The same reaction in each source database:
- MetaCyc: GDP-alpha-D-mannose + N-acetyl-beta-D-glucosaminyl-(1->4)-N-acetyl-alpha-D-glucosaminyl-diphosphodolichol => beta-D-Man-(1->4)-beta-D-GlcNAc-(1->4)-alpha-D-GlcNAc-diphosphodolichol + GDP + H+
- ModelSEED: GDP-mannose + NN-DIACETYLCHITOBIOSYLDIPHOSPHODOLICHO = GDP + ALPHA-D-MANNOSYLCHITOBIO

Names: GDP-mannose:chitobiosyldiphosphodolichol beta-D-mannosyltransferase; 2.4.1.142-RXN.c; GDP-mannose-dolichol diphosphochitobiose mannosyltransferase; chitobiosyldiphosphodolichol beta-mannosyltransferase; guanosine diphosphomannose-dolichol diphosphochitobiose mannosyltransferase; 2.4.1.142-RXN.r
EC numbers: 2.4.1.142 (chitobiosyldiphosphodolichol beta-mannosyltransferase)
Source identifiers: MetaCyc 2.4.1.142-RXN, ModelSEED rxn17521, ModelSEED rxn17522
MetaNetX MNXR115098
